# L-NNA
Type: synthetic organic

Targets:
1. Endothelial NOS [NOS3] (inhibitor, inhibition; pKi 7.5; human; PMID 9667974)
2. Inducible NOS [NOS2] (inhibitor, inhibition; pKi 6.2; human; PMID 9667974)
3. Neuronal NOS [NOS1] (inhibitor, inhibition; pKi 7.8; human; PMID 9667974)